MYBBP1A: innate immunity interactions
Curated in InnateDB. Organism: Homo sapiens.

APP physically associates with MYBBP1A (physical association). protein array, PMID 21832049
BMI1 physically associates with MYBBP1A (physical association). coimmunoprecipitation, epithelial cell, prostate gland, PMID 24457600
EED physically associates with MYBBP1A (physical association). anti bait coimmunoprecipitation, epithelial cell, prostate gland, PMID 24457600
RNF2 (RING1B) physically associates with MYBBP1A (physical association). anti bait coimmunoprecipitation, epithelial cell, prostate gland, PMID 24457600